Relations of Homo sapiens NME2 in PhosphoSitePlus, through Pathway Commons

NME2 has its phosphorylation controlled by CDK1 [PMID 18234856, 18669648, 19764811, 20068231, 20166139, 20363803 and 19 more].